Pathways for ATP and GTP de novo synthesis
Contributions of ATP, GTP, and Redox State to Nutritional Stress Activation of the Bacillus subtilis σB Transcription Factor. Shuyu Zhang, et al. J Bacteriol. 2005 Nov;187(22):7554-7560. PMC1280325, F5

Pathways for ATP and GTP de novo synthesis. IMP is a precursor of both GTP and ATP. IMP dehydrogenase, encoded by guaB, channels IMP down a pathway for the synthesis of GTP, while adenylosuccinate synthetase (purA) generates the ATP precursor adenylosuccinate (). GTP is required for the PurA-catalyzed synthesis of adenylosuccinate. Thus, a block in GTP synthesis ultimately inhibits ATP synthesis. IMP dehydrogenase is the target enzyme for the inhibition of GTP synthesis by either ppGpp or mycophenolic acid (, ).
